# PALATNIK_JAW-1D_DN

Organism: Arabidopsis thaliana
Source: PlantGSEA

Down regulated at least 4 times in jaw-1D plants (Table 2 PubmedID:12931144)

Genes (32):
- ACD6 (ankyrin repeat family protein)
- ACX1 (acyl-CoA oxidase 1)
- AOC1 (allene oxide cyclase 1)
- AT1G13650 (uncharacterized protein)
- AT1G23130 (Polyketide cyclase/dehydrase and lipid transport superfamily protein)
- AT1G31690 (Copper amine oxidase family protein)
- AT2G21210 (SAUR-like auxin-responsive protein family)
- AT2G29290 (NAD(P)-binding Rossmann-fold superfamily protein)
- AT2G29300 (NAD(P)-binding Rossmann-fold superfamily protein)
- AT2G32160 (S-adenosyl-L-methionine-dependent methyltransferases superfamily protein)
- AT2G43590 (Chitinase family protein)
- AT3G05730 (defensin-like protein)
- AT3G16670 (Pollen Ole e 1 allergen and extensin family protein)
- AT3G60420 (phosphoglycerate mutase family protein)
- AT4G15660 (Thioredoxin superfamily protein)
- AT4G17470 (alpha/beta-Hydrolases superfamily protein)
- AT4G19430 (uncharacterized protein)
- AT5G18600 (Thioredoxin superfamily protein)
- AT5G57760 (uncharacterized protein)
- CRK22 (cysteine-rich RLK (RECEPTOR-like protein kinase) 22)
- ESP
- HPL1 (hydroperoxide lyase 1)
- JAZ1 (jasmonate-zim-domain protein 1)
- LOX2 (lipoxygenase 2)
- LURP1 (LURP-one-like protein (DUF567))
- MES18 (methyl esterase 18)
- RR16 (response regulator 16)
- SPL3 (squamosa promoter binding protein-like 3)
- TCP2 (TEOSINTE BRANCHED 1, cycloidea and PCF transcription factor 2)
- TCP24 (TEOSINTE BRANCHED 1, cycloidea, and PCF family 24)
- TCP3 (TEOSINTE BRANCHED 1, cycloidea and PCF transcription factor 3)
- TCP4 (TCP family transcription factor 4)

Collection: Literature
